Inorganic Nutrient Metabolism

ModelSEED biochemistry holds 298 reactions in this class.

Broader classes: Degradation/Utilization/Assimilation

Narrower classes: ; Ammonia Assimilation; Ammonia Oxidation; Assimilatory Sulfate Reduction; Denitrification; Dimethylsulfide Degradation; Dimethylsulfoniopropanoate Degradation; Dissimilatory Sulfate Reduction; glyphosate degradation; Hydrogen Sulfide Biosynthesis; Iron Metabolism; Manganese Oxidation; Methylphosphonate Degradation; Methylthiopropanoate Degradation; Nitrate Reduction; Nitrogen Compound Metabolism; Nitrogen fixation; Phosphorus Compound Metabolism; Selenium Metabolism; Seleno-Amino Acid Detoxification; Sulfide Oxidation; Sulfite Oxidation; Sulfoacetaldehyde Degradation; Sulfolactate Degradation; Sulfur Compound Metabolism; Sulfur Disproportionation; Sulfur Oxidation; Sulfur Reduction; Taurine Degradation; Tetrathionate Oxidation; Tetrathionate Reduction; Thiosulfate Disproportionation; Thiosulfate Oxidation

Pathways whose reactions all fall in this class (140):
- (aminomethyl)phosphonate degradation (8 reactions)
- (R)-cysteate degradation (3 reactions)
- 2-aminoethylphosphonate degradation I (3 reactions)
- 2-aminoethylphosphonate degradation II (2 reactions)
- 2-aminoethylphosphonate degradation III (2 reactions)
- 3,3'-disulfanediyldipropannoate degradation (4 reactions)
- 3,3'-thiodipropanoate degradation (4 reactions)
- 3-sulfopropanediol degradation (3 reactions)
- 4,4'-disulfanediyldibutanoate degradation (3 reactions)
- ammonia assimilation cycle I (2 reactions)
- ammonia assimilation cycle II (2 reactions)
- ammonia assimilation cycle III (2 reactions)
- ammonia oxidation I (aerobic) (3 reactions)
- ammonia oxidation II (anaerobic) (5 reactions)
- ammonia oxidation III (3 reactions)
- ammonia oxidation IV (autotrophic ammonia oxidizers) (4 reactions)
- assimilatory sulfate reduction I (5 reactions)
- assimilatory sulfate reduction II (3 reactions)
- assimilatory sulfate reduction III (3 reactions)
- cyanate degradation (3 reactions)
- diethylphosphate degradation (2 reactions)
- dimethyl sulfide biosynthesis from methionine (2 reactions)
- dimethyl sulfide degradation I (2 reactions)
- dimethyl sulfide degradation II (oxidation) (5 reactions)
- dimethyl sulfide degradation III (oxidation) (1 reactions)
- dimethyl sulfone degradation (1 reactions)
- dimethyl sulfoxide degradation (1 reactions)
- dimethylsulfoniopropanoate degradation I (cleavage) (1 reactions)
- dimethylsulfoniopropanoate degradation II (cleavage) (3 reactions)
- dimethylsulfoniopropanoate degradation III (demethylation) (2 reactions)
- dissimilatory sulfate reduction I (to hydrogen sufide)) (4 reactions)
- dissimilatory sulfate reduction II (to thiosulfate) (6 reactions)
- ethanedisulfonate degradation (1 reactions)
- Fe(II) oxidation (11 reactions)
- glyphosate degradation I (1 reactions)
- glyphosate degradation II (1 reactions)
- glyphosate degradation III (7 reactions)
- homotaurine degradation (4 reactions)
- hydrogen sulfide biosynthesis I (2 reactions)
- hydrogen sulfide biosynthesis II (mammalian) (6 reactions)
- hypotaurine degradation (3 reactions)
- iron reduction and absorption (4 reactions)
- isethionate degradation (2 reactions)
- L-arginine degradation VII (arginase 3 pathway) (1 reactions)
- L-cysteine biosynthesis I (2 reactions)
- L-glutamate biosynthesis I (1 reactions)
- L-glutamate biosynthesis III (1 reactions)
- L-glutamate biosynthesis IV (1 reactions)
- L-glutamate biosynthesis V (1 reactions)
- L-glutamine biosynthesis I (1 reactions)
- L-glutamine degradation II (1 reactions)
- L-serine biosynthesis I (3 reactions)
- manganese oxidation I (3 reactions)
- manganese oxidation II (2 reactions)
- methane oxidation to methanol I (3 reactions)
- methanesulfonate degradation (1 reactions)
- methanogenesis from dimethylsulfide (4 reactions)
- methanogenesis from methylthiopropanoate (4 reactions)
- methylphosphonate degradation I (5 reactions)
- methylphosphonate degradation II (6 reactions)
- methylthiopropanoate degradation I (cleavage) (4 reactions)
- methylthiopropanonate degradation II (demethylation) (2 reactions)
- nitrate reduction I (denitrification) (10 reactions)
- nitrate reduction II (assimilatory) (3 reactions)
- nitrate reduction III (dissimilatory) (2 reactions)
- nitrate reduction IV (dissimilatory) (3 reactions)
- nitrate reduction IX (dissimilatory) (2 reactions)
- nitrate reduction V (assimilatory) (6 reactions)
- nitrate reduction VI (assimilatory) (4 reactions)
- nitrate reduction VII (denitrification) (10 reactions)
- nitrate reduction VIII (dissimilatory) (3 reactions)
- nitrate reduction VIIIb (dissimilatory) (5 reactions)
- nitrate reduction X (dissimilatory, periplasmic) (10 reactions)
- nitrifier denitrification (7 reactions)
- nitrite reduction (hemoglobin) (3 reactions)
- nitrite-dependent anaerobic methane oxidation (5 reactions)
- nitrogen fixation I (ferredoxin) (1 reactions)
- nitrogen fixation II (flavodoxin) (2 reactions)
- phosphate acquisition (1 reactions)
- phosphonoacetate degradation (1 reactions)
- selenate reduction (6 reactions)
- seleno-amino acid biosynthesis (plants) (3 reactions)
- seleno-amino acid detoxification and volatilization I (2 reactions)
- seleno-amino acid detoxification and volatilization II (6 reactions)
- seleno-amino acid detoxification and volatilization III (1 reactions)
- sulfate activation for sulfonation (3 reactions)
- sulfide oxidation I (sulfide-quinone reductase) (1 reactions)
- sulfide oxidation II (sulfide dehydrogenase) (1 reactions)
- sulfide oxidation III (persulfide dioxygenase) (4 reactions)
- sulfide oxidation IV (metazoa) (6 reactions)
- sulfite oxidation I (1 reactions)
- sulfite oxidation II (2 reactions)
- sulfite oxidation III (2 reactions)
- sulfite oxidation IV (1 reactions)
- sulfite oxidation V (SoeABC) (1 reactions)
- sulfoacetaldehyde degradation I (2 reactions)
- sulfoacetaldehyde degradation II (1 reactions)
- sulfoacetaldehyde degradation III (2 reactions)
- sulfoacetate degradation (2 reactions)
- sulfolactate degradation I (3 reactions)
- sulfolactate degradation II (4 reactions)
- sulfolactate degradation III (3 reactions)
- sulfur disproportionation I (anaerobic) (2 reactions)
- sulfur oxidation I (aerobic) (3 reactions)
- sulfur oxidation II (Fe+3-dependent) (2 reactions)
- sulfur oxidation IV (intracellular sulfur) (9 reactions)
- sulfur reduction I (1 reactions)
- sulfur reduction II (via polysulfide) (3 reactions)
- sulfur reduction III (1 reactions)
- sulfur volatiles biosynthesis (2 reactions)
- superpathway of ammonia assimilation (plants) (3 reactions)
- superpathway of dimethylsulfone degradation (4 reactions)
- superpathway of dimethylsulfoniopropanoate degradation (7 reactions)
- superpathway of seleno-compound metabolism (17 reactions)
- superpathway of sulfate assimilation and cysteine biosynthesis (10 reactions)
- superpathway of sulfide oxidation (Acidithiobacillus ferrooxidans) (10 reactions)
- superpathway of sulfide oxidation (phototrophic sulfur bacteria) (13 reactions)
- superpathway of sulfide oxidation (Starkeya novella) (5 reactions)
- superpathway of sulfolactate degradation (6 reactions)
- superpathway of sulfur metabolism (Desulfocapsa sulfoexigens) (6 reactions)
- superpathway of sulfur oxidation (Acidianus ambivalens) (15 reactions)
- superpathway of taurine degradation (6 reactions)
- superpathway of tetrathionate reduction (Salmonella typhimurium) (5 reactions)
- superpathway of thiosulfate metabolism (Desulfovibrio sulfodismutans) (5 reactions)
- taurine degradation I (1 reactions)
- taurine degradation II (1 reactions)
- taurine degradation III (1 reactions)
- taurine degradation IV (1 reactions)
- tetrathionate oxidation (1 reactions)
- tetrathionate reduction I (to thiosulfate) (2 reactions)
- tetrathionate reductiuon II (to trithionate) (1 reactions)
- thiosulfate disproportionation I (thiol-dependent) (1 reactions)
- thiosulfate disproportionation II (cytochrome) (2 reactions)
- thiosulfate disproportionation III (quinone) (1 reactions)
- thiosulfate oxidation I (to tetrathionate) (1 reactions)
- thiosulfate oxidation II (via tetrathionate) (12 reactions)
- thiosulfate oxidation III (multienzyme complex) (7 reactions)
- thiosulfate oxidation IV (multienzyme complex) (6 reactions)
- two-component alkanesulfonate monooxygenase (2 reactions)
- urea cycle (5 reactions)